TIMM44: pathway-derived functional interactions
Reactome functional interaction network. Organism: Homo sapiens.

- TIMM44 is acted on by [catalysis] PMPCA, PMPCB.
- TIMM44 is functionally linked, without direction, to [same complex, shared input] NDUFB8, OTC.
- TIMM44 is functionally linked, without direction, to [same complex] DNAJC19, GRPEL1, GRPEL2, HSPA9, PAM16, TIMM17A, TIMM17B, TIMM21, TIMM23, TIMM50.